PRKX: innate immunity interactions
Curated in InnateDB. Organism: Homo sapiens.

PRKX phosphorylates Map3k7 (phosphorylation reaction; PRKX as enzyme, Map3k7 as enzyme target). protein kinase assay, PMID 25028512
PRKX physically associates with MAP3K7 (physical association). anti tag coimmunoprecipitation, epithelial cell, embryonic kidney cell line, PMID 25028512